Reaction: Anteisobranched, D-alanine lipoteichoic acid (MNXM16090) = 7.94e-05 Anteisoheptadecanoyllipoteichoic acid (n=24), linked, D-alanine substituted (MNXM8306) + 8.01e-05 Anteisopentadecanoyllipoteichoic acid (n=24), linked, D-alanine substituted (MNXM8310)
Not balanced or not checked.
Compounds:
- Anteisobranched, D-alanine lipoteichoic acid (MNXM16090; seedM:cpd16690)
- Anteisoheptadecanoyllipoteichoic acid (n=24), linked, D-alanine substituted (MNXM8306; seedM:cpd15777)
- Anteisopentadecanoyllipoteichoic acid (n=24), linked, D-alanine substituted (MNXM8310; seedM:cpd15780)

The same reaction in each source database:
- ModelSEED: 7.94e-05 Anteisoheptadecanoyllipoteichoic acid (n=24), linked, D-alanine substituted + 8.01e-05 Anteisopentadecanoyllipoteichoic acid (n=24), linked, D-alanine substituted = Anteisobranched, D-alanine lipoteichoic acid

Names: Anteisobranched, D-alanine lipoteichoic acid synthesis

Source identifiers: ModelSEED rxn12482
MetaNetX MNXR144813
